EEF1G: innate immunity interactions
Curated in InnateDB. Organism: Homo sapiens.

- ADRB2 physically associates with EEF1G (physical association). coimmunoprecipitation, epithelial cell, embryonic kidney cell line, PMID 23798571
- EEB physically associates with EEF1G (physical association). anti bait coimmunoprecipitation, epithelial cell, prostate gland, PMID 24457600